Operon: gstB
Organism: Escherichia coli K-12 MG1655
Source: RegulonDB 14.5
Location: 879854-880480, reverse strand
Promoter sequences: the transcription start is the capital letter

Genes in order:
1. gstB (b0838): glutathione S-transferase GstB

Transcription units:
- gstB, from promoter gstBp, start -39 from gstB, sequence ctggtgtcatttttttgccagctgttgcttaaaagttaactttacttcaccatcggagtcCtgttcagcctgtggctgcct. Weak evidence.
